A lipid-related gene of Macaca mulatta (LIPID MAPS Proteome Database).

KEGG pathways: Ascorbate and aldarate metabolism; Ascorbate biosynthesis, animals, glucose-1P => ascorbate; Chemical carcinogenesis; Drug metabolism - cytochrome P450; Drug metabolism - other enzymes; Glucuronate pathway (uronate pathway); Metabolic pathways; Metabolism of xenobiotics by cytochrome P450; Pentose and glucuronate interconversions; Porphyrin and chlorophyll metabolism; Retinol metabolism; Starch and sucrose metabolism; Steroid hormone biosynthesis
Reactome pathways: Biological oxidations; Glucuronidation; Heme degradation; Metabolism; Metabolism of porphyrins; Phase II conjugation
GO function: transferase activity, transferring hexosyl groups (IEA)
Domains: UDP-glucuronosyl/UDP-glucosyltransferase

Together, these records describe Ugt1a3, UDP glycosyltransferase 1 family, polypeptide A3 (Macaca mulatta).